MNXR161661: Phospholipid: diacylglycerol acyltransferase (14:0/20:5(5Z,8Z,11Z,14Z,17Z)/16:1(9Z))

Reaction: 1,2-Diacyl-sn-glycerol(14:0/20:5(5Z,8Z,11Z,14Z,17Z)) + Phosphatidylcholine(16:0/16:1(9Z)) = 1-16:0-2-lysophosphatidylcholine + Triacylglycerol (14:0/20:5(5Z,8Z,11Z,14Z,17Z)/16:1(9Z))
Not balanced or not checked.
Compounds:
- 1,2-Diacyl-sn-glycerol(14:0/20:5(5Z,8Z,11Z,14Z,17Z)) (MNXM1091508; biggM:12dgr140205n3)
- Phosphatidylcholine(16:0/16:1(9Z)) (MNXM1093719; biggM:pc1601619Z)
- 1-16:0-2-lysophosphatidylcholine (MNXM1091649; biggM:1agpc160)
- Triacylglycerol (14:0/20:5(5Z,8Z,11Z,14Z,17Z)/16:1(9Z)) (MNXM1094164; biggM:tag140205n31619Z)

The same reaction in each source database:
- BiGG PLDAGAT_MYRS_EPA_HDE_PC_2_c (Phospholipid: diacylglycerol acyltransferase (14:0/20:5(5Z,8Z,11Z,14Z,17Z)/16:1(9Z))): 1-16:0-2-lysophosphatidylcholine + Triacylglycerol (14:0/20:5(5Z,8Z,11Z,14Z,17Z)/16:1(9Z)) = 1,2-Diacyl-sn-glycerol(14:0/20:5(5Z,8Z,11Z,14Z,17Z)) + Phosphatidylcholine(16:0/16:1(9Z))
